Benzoxazoles
Homo sapiens, Comparative Toxicogenomics Database, MeSH D001583

Benzoxazoles results in increased expression of mRNA:
- CYP1A1 (PMID 9860486)
